Reaction: acetyl-CoA + Beta-D-Galactosides = CoA
Not balanced or not checked.
Compounds:
- acetyl-CoA (MNXM1104266; chebi:57288), C23H34N7O17P3S, charge -4, SMILES CC(=O)SCCNC(=O)CCNC(=O)[C@H](O)C(C)(C)COP(=O)([O-])OP(=O)([O-])OC[C@H]1O[C@@H](N2C=NC3=C2N=CN=C3N)[C@H](O)[C@@H]1OP(=O)([O-])[O-]
- Beta-D-Galactosides (MNXM491863; seedM:cpd22447), C6H11O6*, charge 0, SMILES [*]O[C@@H]1O[C@H](CO)[C@H](O)[C@H](O)[C@H]1O
- CoA (MNXM727276; chebi:57287), C21H32N7O16P3S, charge -4, SMILES CC(C)(COP(=O)([O-])OP(=O)([O-])OC[C@H]1O[C@@H](N2C=NC3=C2N=CN=C3N)[C@H](O)[C@@H]1OP(=O)([O-])[O-])[C@@H](O)C(=O)NCCC(=O)NCCS

The same reaction in each source database:
- ModelSEED: Acetyl-CoA + Beta-D-Galactosides = CoA

Names: galactoside O-acetyltransferase
EC numbers: 2.3.1.18 (galactoside O-acetyltransferase)
Source identifiers: ModelSEED rxn41111
MetaNetX MNXR183864
